BUD8 (SGD:S000004345)
Organism: Saccharomyces cerevisiae S288C
Type: Gene Ontology causal activity model

Annotated activities:
- BUD8 acts in pseudohyphal growth [PMID 9055077]
- BUD8 acts in cellular bud site selection [PMID 8657162]
- BUD8 has no recorded molecular function [GO_REF:0000015]
Other statements:
- BUD8 (located in cellular bud tip) [PMID 11514631]
- BUD8 (located in incipient cellular bud site) [PMID 11514631]
- BUD8 (located in plasma membrane) [PMID 17581861]